TOP1 (SGD:S000005366)
Organism: Saccharomyces cerevisiae S288C
Type: Gene Ontology causal activity model

Annotated activities:
- TOP1 has DNA topoisomerase type I (single strand cut, ATP-independent) activity [mutant phenotype: PMID 6319395]
- TOP1 acts in mitotic chromosome condensation [mutant phenotype: PMID 8895658]
- TOP1 acts in chromatin organization [mutant phenotype: PMID 9199287]
- TOP1 acts in regulation of transcription by RNA polymerase II [mutant phenotype: PMID 1660829]
- TOP1 acts in regulation of mitotic recombination [mutant phenotype: PMID 2902925]
- TOP1 acts in nuclear migration [mutant phenotype: PMID 8895658]
- TOP1 acts in DNA topological change [direct assay: PMID 6088500]
- TOP1 acts in DNA strand elongation involved in DNA replication [mutant phenotype: PMID 2549254]
- TOP1 acts in rRNA transcription [genetic interaction: PMID 2436053]
- TOP1 acts in transcription elongation by RNA polymerase II [mutant phenotype: PMID 2840207]
- TOP1 acts in rDNA heterochromatin formation [mutant phenotype: PMID 10082585]
Other statements:
- DNA topoisomerase type I (single strand cut, ATP-independent) activity
- TOP1 (active in mitochondrion) [mutant phenotype: PMID 7677787]
- TOP1 (active in nucleus) [direct assay: PMID 6088500]
- TOP1 (located in nucleolus) [physical interaction: PMID 10967121]